Ligand: CXCL10
Organism: Homo sapiens
Protein name: C-X-C motif chemokine 10

Receptors in cell-cell communication lists:
- CXCR3 (C-X-C chemokine receptor type 3): listed by Baccin 2019 (via LIANA), CellCall (via LIANA), CellChatDB (via LIANA), CellChatDB v2, CellPhoneDB (via LIANA), CellPhoneDB v5, CellTalkDB, Cellinker (via LIANA), ConnectomeDB2025, EMBRACE (via LIANA), Guide to Pharmacology (via LIANA), HPMR (via LIANA), ICELLNET (via LIANA), ICELLNET v2, Kirouac 2010 (via LIANA), LIANA consensus, LRdb, NicheNet v1, NicheNet v2, OmniPath ligrecextra, Pavlicev 2017, Qiao 2014, Ramilowski 2015, connectomeDB2020, iTALK; CXCL signalling; secreted signaling; KEGG: hsa04060; Signaling by Chemokines; ligand-receptor; Chemokine: CXC; secreted ligand; literature supported; stimulation; cytokine; PMID 24218476, 12884299, 10699158, 9625760, 9064356, 9660793, 15761110, 12571234, 10233762, 10556837, 28724396, 12750173, 16189514, 12782716, 38012179
- CCR3 (C-C chemokine receptor type 3): listed by Baccin 2019 (via LIANA), CellCall (via LIANA), CellTalkDB, Cellinker (via LIANA), ConnectomeDB2025, Guide to Pharmacology (via LIANA), ICELLNET (via LIANA), ICELLNET v2, LIANA consensus, LRdb, NicheNet v1, NicheNet v2, OmniPath ligrecextra, Qiao 2014, Ramilowski 2015, connectomeDB2020, iTALK; Chemokine: CXC; secreted ligand; literature supported; inhibition; cytokine; PMID 22633458, 11110785
- SDC4 (Syndecan-4): listed by Baccin 2019 (via LIANA), CellTalkDB, Cellinker (via LIANA), ConnectomeDB2025, EMBRACE (via LIANA), LIANA consensus, LRdb, NicheNet v2, OmniPath ligrecextra, Ramilowski 2015, connectomeDB2020, iTALK; secreted ligand; inferred from the human pair; literature supported; cytokine; PMID 26198319, 32196115, 20484822
- DPP4 (Dipeptidyl peptidase 4): listed by CellPhoneDB (via LIANA), CellPhoneDB v5, CellTalkDB, Cellinker (via LIANA), LIANA consensus, NicheNet v2, Qiao 2014; Signaling by Chemokines; ligand-receptor; PMID 24218476
- ACKR1 (Atypical chemokine receptor 1): listed by CellChatDB (via LIANA), CellChatDB v2, Cellinker (via LIANA), ConnectomeDB2025, LIANA consensus, NicheNet v2; CXCL signalling; secreted signaling; PMID 26740381, 15358176
- ADRA2A (Alpha-2A adrenergic receptor): listed by CellTalkDB, LIANA consensus, LRdb, NicheNet v1, OmniPath ligrecextra; predicted; PMID 32196115
- GRM7 (Metabotropic glutamate receptor 7): listed by CellTalkDB, LIANA consensus, LRdb, NicheNet v1, OmniPath ligrecextra; predicted; PMID 32196115
- MTNR1A (Melatonin receptor type 1A): listed by CellTalkDB, LIANA consensus, LRdb, NicheNet v1, OmniPath ligrecextra; predicted; PMID 32196115
- TLR4 (Toll-like receptor 4): listed by Cellinker (via LIANA), ConnectomeDB2025, LIANA consensus; inferred from the human pair; PMID 28724396
- ACKR2 (Atypical chemokine receptor 2): listed by ConnectomeDB2025; PMID 33801414
- ACKR3 (Atypical chemokine receptor 3): listed by NicheNet v1; predicted
- ACKR5 (Atypical chemokine receptor 5): listed by ConnectomeDB2025; PMID 33875597
- ADORA1 (Adenosine receptor A1): listed by NicheNet v1; predicted
- ADORA3 (Adenosine receptor A3): listed by NicheNet v1; predicted
- ADRA2B (Alpha-2B adrenergic receptor): listed by NicheNet v1; predicted
- ADRA2C (Alpha-2C adrenergic receptor): listed by NicheNet v1; predicted
- AGTR2 (Type-2 angiotensin II receptor): listed by NicheNet v1; predicted
- APLNR (Apelin receptor): listed by NicheNet v1; predicted
- BDKRB1 (B1 bradykinin receptor): listed by NicheNet v1; predicted
- BDKRB2 (B2 bradykinin receptor): listed by NicheNet v1; predicted
- C3AR1 (C3a anaphylatoxin chemotactic receptor): listed by NicheNet v1; predicted
- C5AR1 (C5a anaphylatoxin chemotactic receptor 1): listed by NicheNet v1; predicted
- CASR (Extracellular calcium-sensing receptor): listed by NicheNet v1; predicted
- CCR1 (C-C chemokine receptor type 1): listed by NicheNet v1; predicted
- CCR10 (C-C chemokine receptor type 10): listed by NicheNet v1; predicted
- CCR2 (C-C chemokine receptor type 2): listed by NicheNet v1; predicted
- CCR4 (C-C chemokine receptor type 4): listed by NicheNet v1; predicted
- CCR5 (C-C chemokine receptor type 5): listed by NicheNet v1; predicted
- CCR6 (C-C chemokine receptor type 6): listed by NicheNet v1; predicted
- CCR7 (C-C chemokine receptor type 7): listed by NicheNet v1; predicted
- CCR8 (C-C chemokine receptor type 8): listed by NicheNet v1; predicted
- CCR9 (C-C chemokine receptor type 9): listed by NicheNet v1; predicted
- CHRM2 (Muscarinic acetylcholine receptor M2): listed by NicheNet v1; predicted
- CHRM4 (Muscarinic acetylcholine receptor M4): listed by NicheNet v1; predicted
- CNR1 (Cannabinoid receptor 1): listed by NicheNet v1; predicted
- CNR2 (Cannabinoid receptor 2): listed by NicheNet v1; predicted
- CXCR1 (C-X-C chemokine receptor type 1): listed by NicheNet v1; predicted
- CXCR2 (C-X-C chemokine receptor type 2): listed by NicheNet v1; predicted
- CXCR4 (C-X-C chemokine receptor type 4): listed by NicheNet v1; predicted
- CXCR5 (C-X-C chemokine receptor type 5): listed by NicheNet v1; predicted
- CXCR6 (C-X-C chemokine receptor type 6): listed by NicheNet v1; predicted
- DRD2 (Dopamine receptor D2): listed by NicheNet v1; predicted
- DRD3 (Dopamine receptor D3): listed by NicheNet v1; predicted
- DRD4 (Dopamine receptor D4): listed by NicheNet v1; predicted
- FPR1 (N-formyl peptide receptor 1): listed by NicheNet v1; predicted
- FPR2 (N-formyl peptide receptor 2): listed by NicheNet v1; predicted
- GABBR1 (Gamma-aminobutyric acid type B receptor subunit 1): listed by NicheNet v1; predicted
- GABBR2 (Gamma-aminobutyric acid type B receptor subunit 2): listed by NicheNet v1; predicted
- GALR1 (Galanin receptor type 1): listed by NicheNet v1; predicted
- GALR2 (Galanin receptor type 2): listed by NicheNet v1; predicted
- GALR3 (Galanin receptor type 3): listed by NicheNet v1; predicted
- GPER1 (G protein-coupled estrogen receptor 1): listed by NicheNet v1; predicted
- GPR17 (Uracil nucleotide/cysteinyl leukotriene receptor): listed by NicheNet v1; predicted
- GPR18 (N-arachidonyl glycine receptor): listed by NicheNet v1; predicted
- GPR55 (G protein-coupled receptor 55): listed by NicheNet v1; predicted
- GRM2 (Metabotropic glutamate receptor 2): listed by NicheNet v1; predicted
- GRM3 (Metabotropic glutamate receptor 3): listed by NicheNet v1; predicted
- GRM4 (Metabotropic glutamate receptor 4): listed by NicheNet v1; predicted
- GRM6 (Metabotropic glutamate receptor 6): listed by NicheNet v1; predicted
- GRM8 (Metabotropic glutamate receptor 8): listed by NicheNet v1; predicted
- HCAR1 (Hydroxycarboxylic acid receptor 1): listed by NicheNet v1; predicted
- HCAR2 (Hydroxycarboxylic acid receptor 2): listed by NicheNet v1; predicted
- HCAR3 (Hydroxycarboxylic acid receptor 3): listed by NicheNet v1; predicted
- HRH3 (Histamine H3 receptor): listed by NicheNet v1; predicted
- HRH4 (Histamine H4 receptor): listed by NicheNet v1; predicted
- HTR1A (5-hydroxytryptamine receptor 1A): listed by NicheNet v1; predicted
- HTR1B (5-hydroxytryptamine receptor 1B): listed by NicheNet v1; predicted
- HTR1D (5-hydroxytryptamine receptor 1D): listed by NicheNet v1; predicted
- HTR1F (5-hydroxytryptamine receptor 1F): listed by NicheNet v1; predicted
- HTR5A (5-hydroxytryptamine receptor 5A): listed by NicheNet v1; predicted
- LPAR1 (Lysophosphatidic acid receptor 1): listed by NicheNet v1; predicted
- LPAR2 (Lysophosphatidic acid receptor 2): listed by NicheNet v1; predicted
- LPAR3 (Lysophosphatidic acid receptor 3): listed by NicheNet v1; predicted
- LPAR5 (Lysophosphatidic acid receptor 5): listed by NicheNet v1; predicted
- MCHR1 (Melanin-concentrating hormone receptor 1): listed by NicheNet v1; predicted
- MTNR1B (Melatonin receptor type 1B): listed by NicheNet v1; predicted
- NA: listed by iTALK; cytokine
- NMUR1 (Neuromedin-U receptor 1): listed by NicheNet v1; predicted
- NMUR2 (Neuromedin-U receptor 2): listed by NicheNet v1; predicted
- NPBWR1 (Neuropeptides B/W receptor type 1): listed by NicheNet v1; predicted
- NPY1R (Neuropeptide Y receptor type 1): listed by NicheNet v1; predicted
- NPY2R (Neuropeptide Y receptor type 2): listed by NicheNet v1; predicted
- NPY4R (Neuropeptide Y receptor type 4): listed by NicheNet v1; predicted
- NPY5R (Neuropeptide Y receptor type 5): listed by NicheNet v1; predicted
- OPRD1 (Delta-type opioid receptor): listed by NicheNet v1; predicted
- OPRK1 (Kappa-type opioid receptor): listed by NicheNet v1; predicted
- OPRL1 (Nociceptin receptor): listed by NicheNet v1; predicted
- OPRM1 (Mu-type opioid receptor): listed by NicheNet v1; predicted
- OXGR1 (2-oxoglutarate receptor 1): listed by NicheNet v1; predicted
- P2RY12 (P2Y purinoceptor 12): listed by NicheNet v1; predicted
- P2RY13 (P2Y purinoceptor 13): listed by NicheNet v1; predicted
- P2RY14 (P2Y purinoceptor 14): listed by NicheNet v1; predicted
- P2RY4 (P2Y purinoceptor 4): listed by NicheNet v1; predicted
- PTGDR2 (Prostaglandin D2 receptor 2): listed by NicheNet v1; predicted
- PTGER3 (Prostaglandin E2 receptor EP3 subtype): listed by NicheNet v1; predicted
- RXFP3 (Relaxin-3 receptor 1): listed by NicheNet v1; predicted
- RXFP4 (Relaxin-3 receptor 2): listed by NicheNet v1; predicted
- S1PR1 (Sphingosine 1-phosphate receptor 1): listed by NicheNet v1; predicted
- S1PR2 (Sphingosine 1-phosphate receptor 2): listed by NicheNet v1; predicted
- S1PR3 (Sphingosine 1-phosphate receptor 3): listed by NicheNet v1; predicted
- S1PR4 (Sphingosine 1-phosphate receptor 4): listed by NicheNet v1; predicted
- S1PR5 (Sphingosine 1-phosphate receptor 5): listed by NicheNet v1; predicted
- SSTR1 (Somatostatin receptor type 1): listed by NicheNet v1; predicted
- SSTR2 (Somatostatin receptor type 2): listed by NicheNet v1; predicted
- SSTR3 (Somatostatin receptor type 3): listed by NicheNet v1; predicted
- SSTR4 (Somatostatin receptor type 4): listed by NicheNet v1; predicted
- SSTR5 (Somatostatin receptor type 5): listed by NicheNet v1; predicted
- SUCNR1 (Succinate receptor 1): listed by NicheNet v1; predicted
- TAS2R1 (Taste receptor type 2 member 1): listed by NicheNet v1; predicted
- TAS2R10 (Taste receptor type 2 member 10): listed by NicheNet v1; predicted
- TAS2R13 (Taste receptor type 2 member 13): listed by NicheNet v1; predicted
- TAS2R14 (Taste receptor type 2 member 14): listed by NicheNet v1; predicted
- TAS2R16 (Taste receptor type 2 member 16): listed by NicheNet v1; predicted
- TAS2R3 (Taste receptor type 2 member 3): listed by NicheNet v1; predicted
- TAS2R31 (Taste receptor type 2 member 31): listed by NicheNet v1; predicted
- TAS2R38 (Taste receptor type 2 member 38): listed by NicheNet v1; predicted
- TAS2R39 (Taste receptor type 2 member 39): listed by NicheNet v1; predicted
- TAS2R4 (Taste receptor type 2 member 4): listed by NicheNet v1; predicted
- TAS2R40 (Taste receptor type 2 member 40): listed by NicheNet v1; predicted
- TAS2R41 (Taste receptor type 2 member 41): listed by NicheNet v1; predicted
- TAS2R46 (Taste receptor type 2 member 46): listed by NicheNet v1; predicted
- TAS2R60 (Taste receptor type 2 member 60): listed by NicheNet v1; predicted
- TAS2R7 (Taste receptor type 2 member 7): listed by NicheNet v1; predicted